Text mining of the figure suggests these Homo sapiens genes: LPA, IGF1, EPHA1, IGF1R, ARHGEF11, ARHGDIA, ARHGEF2, ARHGDIB, RTKN, ANLN, PC, RDX, MSN, EZR

Caption: Scheme of the Rho signaling canonical pathway identified in Ingenuity Pathway Analysis of the proteins with altered expression in both KO cell lines. To this IPA pathway were added: ARHGDI (Rho-GDI1), ARHGDI2 (Rho-GDI2), ARHGEF1 (GEFh1), ARHGEF10 (GEF10) as these had altered expression in one or both cell lines based on proteomics or qRT-PCR (supplemental Fig. S4). Appropriate interactions were made using the connect option or the path explorer option. The figure was overlaid with the mass spectroscopy data: red represents up-regulated and green represents down-regulated proteins, groups of proteins are indicated with double circles.
Paper: Cells Lacking β-Actin are Genetically Reprogrammed and Maintain Conditional Migratory Capacity*. Davina Tondeleir, et al. Mol Cell Proteomics. 2012 Aug;11(8):255-271. PMC3412960, F4
Pathway figure: Scheme of the Rho signaling canonical pathway identified in Ingenuity Pathway Analysis of the proteins with altered expression in both KO cell lines
